gallate dioxygenase
Rhea reaction RHEA:28927

Enzyme classification: EC 1.13.11.57, gallate dioxygenase
Equation: 3,4,5-trihydroxybenzoate + O2 = (1E)-4-oxobut-1-ene-1,2,4-tricarboxylate + 2 H(+)
Left side:
- 3,4,5-trihydroxybenzoate [gallate]: CHEBI:16918; formula C7H5O5, charge -1; SMILES O=C([O-])c1cc(O)c(O)c(O)c1
- O2 [dioxygen]: CHEBI:15379; formula O2, charge 0; SMILES O=O
Right side:
- (1E)-4-oxobut-1-ene-1,2,4-tricarboxylate: CHEBI:57471; formula C7H3O7, charge -3; SMILES O=C([O-])/C=C(\CC(=O)C(=O)[O-])C(=O)[O-]
- 2 x H(+) [hydron]: CHEBI:15378; formula H, charge 1; SMILES [H+]
Reaction SMILES (left to right): O=C([O-])C1=CC(O)=C(O)C(O)=C1.O=O>>O=C([O-])/C=C(\CC(=O)C(=O)[O-])C(=O)[O-].[H+].[H+]
Status: approved, chemically balanced.
Gene Ontology function: GO:0036238 gallate dioxygenase activity
Cross-references: MetaCyc GALLATE-DIOXYGENASE-RXN; KEGG R03550

Enzymes curated in Swiss-Prot (1 proteins, 1 organisms):
- Pseudomonas putida (strain ATCC 47054 / DSM 6125 / CFBP 8728 / NCIMB 11950 / KT2440): galA, Gallate dioxygenase (Q88JX5; experimental; PMID:16030014, PMID:21219457)

Literature: PMID:21219457, PMID:16030014
